Automatic matches of the figure's words to Homo sapiens gene names (unchecked): APRT, MFAP1, NT5C2, KEAP1, GTF2H1, SQSTM1, KHDRBS1, NUP62, DCTN4, GABPA, NFE2L2

Caption: A scheme of possible mechanisms for DPP4i-induced HCC prevention. DPP4i may downregulate the p62/Keap1/Nrf2 pathway in HCC, leading to suppression of the pentose phosphate pathway. Lower adenine and guanine levels, end products of the pentose phosphate pathway, may inhibit HCC progression through the suppression of nucleic acid production. DPP4i, dipeptidyl peptidase-4 inhibitor; HCC, hepatocellular carcinoma; Glu, glucose; P, phosphate; TCA, tricarboxylic acid cycle; AMP, adenosine monophosphate; GMP, guanosine monophosphate.
Paper: Effects of a DPP4 Inhibitor on Progression of NASH-related HCC and the p62/ Keap1/Nrf2-Pentose Phosphate Pathway in a Mouse Model. Takumi Kawaguchi, et al. Liver Cancer. 2019 Oct;8(5):359-372. PMC6873068, F6
Pathway figure: Scheme of possible mechanisms for DPP4i-induced HCC prevention
